Engineered Production of Strictosidine and Analogs in Yeast
Engineered Production of Strictosidine and Analogs in Yeast. Joshua Misa, et al. ACS Synth Biol. ;11(4):1639-1649. PMC9171786, F1

Biosynthetic pathway of strictosidine. GES: geraniol synthase; G8H: geraniol 8-hydroxylase; GOR: 8-hydroxygeraniol oxidoreductase; ISY: iridoid cyclase; MLPL: major latex protein-like; IO: iridoid oxidase; 7DLGT: 7-deoxyloganetic acid transferase; 7DLH: 7-deoxyloganic acid hydroxylase; LAMT: loganic acid O-methyltransferase; SLS: secologanin synthase; STR: strictosidine synthase. CPR: cytochrome P450 Reductase; CYB5 cytochrome b5; CYPADH: cytochrome P450 alcohol dehydrogenase; UDP-Glc; uridine diphosphate glucose; SAM: S-adenosylmethionine.
